Glycogen biosynthesis in Protochlamydia amoebophila (strain UWE25)

Class: Glycan biosynthesis

Member: Glycogen synthase, gene glgA (pc1596), UniProt Q6MAS9, EC 2.4.1.21
  [(1->4)-alpha-D-glucosyl](n) + ADP-alpha-D-glucose = [(1->4)-alpha-D-glucosyl](n+1) + ADP + H(+) [RHEA:18189]
  Evidence for the pathway: by sequence model
Member: 1,4-alpha-glucan branching enzyme GlgB, gene glgB (pc1761), UniProt Q6MAB4, EC 2.4.1.18
  Transfers a segment of a (1->4)-alpha-D-glucan chain to a primary hydroxy group in a similar glucan chain.
  Function: Catalyzes the formation of the alpha-1,6-glucosidic linkages in glycogen by scission of a 1,4-alpha-linked oligosaccharide from growing alpha-1,4-glucan chains and the subsequent attachment of the oligosaccharide to the alpha-1,6 position.
  Evidence for the pathway: by sequence model
